H2BC4 (Homo sapiens): relations recorded in PhosphoSitePlus

H2BC4 has its phosphorylation controlled by AURKB [PMID 21253578, 22267324, 22617229, 24719451, 25884760, 27251275].